# IL11RA+IL6ST
Organism: Homo sapiens

Ligands in cell-cell communication lists:
1. IL11 (Interleukin-11): listed by CellChatDB (via LIANA), CellChatDB v2, CellPhoneDB (via LIANA), CellPhoneDB v5, Cellinker (via LIANA), ICELLNET (via LIANA), ICELLNET v2, LIANA consensus, OmniPath ligrecextra; IL6 signalling; secreted signaling; KEGG: hsa04060; Signaling by Interleukin; ligand-receptor; Cytokine: type 1; stimulation; PMID 9143707, 7670098, 10504396, 10948192